Meox2 (MGI:MGI:103219)
GO-CAM causal activity model. Organism: Mus musculus.

Annotated activities:
- Meox2 acts causally upstream of or within angiogenesis [PMID 16116430]
- Meox2 acts causally upstream of or within somite specification [PMID 12925591]
- Meox2 acts causally upstream of or within skeletal muscle tissue development (results in development of limb) [PMID 10403250]
- Meox2 acts causally upstream of or within limb development (results in development of limb) [PMID 10403250]
- Meox2 acts causally upstream of or within roof of mouth development (results in development of palatal shelf) [PMID 16284941]
- Meox2 has sequence-specific DNA binding [GO_REF:0000008]